A glycan

## Properties
- Mass: 2352.2 (Asn)
- Composition: (Gal)2 (GlcNAc)4 (LFuc)1 (Man)3 (Neu5Ac)2 (Asn)1

## Pathways
- N-Glycan biosynthesis (map00510)
- Metabolic pathways (map01100)

## Modules
- N-glycan biosynthesis, complex type (M00075)

## Networks
- N-Glycan biosynthesis (nt06015)
- Lysosome (nt06551)

The glycan described above: DS 3
KEGG glycan G00018
Also called: (Gal)2 (GlcNAc)4 (LFuc)1 (Man)3 (Neu5Ac)2 (Asn)1

## References
- Dell A et al. Structural analysis of the oligosaccharides derived from glycodelin, a human glycoprotein with potent immunosuppressive and contraceptive activities. J Biol Chem 270:24116-26 (1995) PMID:7592613
- Olczak M and Watorek W. Structural analysis of N-glycans from human neutrophil azurocidin. Biochem Biophys Res Commun 293:213-9 (2002) PMID:12054586
